Macromolecule Synthesis in an organism that the file does not name
Subsystem of OptFlux repository model iCce806, a genome-scale metabolic model of an organism that the file does not name. It holds 4 reactions and 70 genes.

- 100 ATP + 31 dATP + 19 dCTP + 19 dGTP + 31 dTTP + 100 H2O -> 100 ADP + DNA Cyanothece 51142 + 100 H+ + 100 Phosphate + 100 Diphosphate in the cytosol. DNA replication Cyanothece 51142, encoded by (cce_2255) or (cce_4831) or (cce_4866 and cce_4077 and cce_4382 and cce_2531 and cce_1864 and cce_4945 and cce_4946 and cce_1671 and cce_4723).
- 0.125 Digalactosyldiacylglycerol Cyanothece + 0.606 Monogalactosyldiacylglycerol Cyanothece + 0.166 Phosphotidylglycerol Cyanothece + 0.103 Sulfoquinovosyldiacylglycerol Cyanothece -> lipid of Cyanothece 51142 in the cytosol. Lipid biosynthesis of Cyanothece 51142, encoded by cce_4117.
- 994 L Alanyl tRNAAla + 459 L Arginyl tRNAArg + 530 L Asparaginyl tRNAAsn + 540 L Aspartyl tRNAAsp + 100 L Cysteinyl tRNACys + 636 L Glutaminyl tRNAGln + 763 L Glutamyl tRNAGlu + 860 Glycyl tRNAGly + 19940 GTP + 19970 H2O + 144 L Histidyl tRNAHis + 473 L Isoleucyl tRNAIle + 793 L Leucyl tRNALeu + 478 L Lysine tRNA Lys + 202 L Methionyl tRNA Met + 349 L Phenylalanyl tRNAPhe + 506 L Prolyl tRNAPro + 573 L Seryl tRNASer + 564 L Threonyl tRNAThr + 143 L Tryptophanyl tRNATrp + 339 L Tyrosyl tRNATyr + 554 L Valyl tRNAVal -> 19940 GDP + 29940 H+ + 19940 Phosphate + Average protein of Cyanothece 51142 + 994 tRNAAla HOX + 459 tRNAArg HOX + 530 tRNAAsn HOX + 540 tRNAAsp HOX + 100 tRNACys HOX + 636 tRNAGln HOX + 763 tRNA Glu HOX + 860 tRNAGly HOX + 144 tRNAHis HOX + 473 tRNAIle HOX + 793 tRNALeu HOX + 478 tRNALys HOX + 202 tRNAMet HOX + 349 tRNAPhe HOX + 506 tRNAPro HOX + 573 tRNASer HOX + 564 tRNAThr HOX + 143 tRNATrp HOX + 339 tRNATyr HOX + 554 tRNAVal HOX in the cytosol. Protein synthesis Cyanothece 51142, encoded by cce_0136 and cce_4013 and cce_RNA047 and cce_5286 and cce_4021 and cce_1367 and cce_0801 and cce_4027 and cce_4042 and cce_4029 and cce_RNA052 and cce_4022 and cce_0225 and cce_4025 and cce_4017 and cce_1392 and cce_4019 and cce_0226 and cce_4040 and cce_4024 and cce_4222 and cce_4032 and cce_1391 and cce_3256 and cce_0223 and cce_4398 and cce_4015 and cce_4030 and cce_0224 and cce_3150 and cce_4031 and cce_1653 and cce_4087 and cce_3392 and cce_2725 and cce_4018 and cce_4090 and cce_3490 and cce_3103 and cce_4091 and cce_0219 and cce_4123 and cce_4023 and cce_4037 and cce_0705 and cce_3347 and cce_4028 and cce_4038 and cce_0081 and cce_4020 and cce_0217 and cce_4043.
- 131 ATP + 19 CTP + 19 GTP + 100 H2O + 31 UTP -> 100 ADP + 100 H+ + 100 Phosphate + 100 Diphosphate + RNA Cyanothece 51142 in the cytosol. RNA replication Cyanothece 51142, encoded by (cce_0623) or (cce_3838 and cce_0231 and cce_4039 and cce_3487 and cce_3488).

Genes: cce_2255, cce_4831, cce_4866, cce_4077, cce_4382, cce_2531, cce_1864, cce_4945, cce_4946, cce_1671, cce_4723, cce_4117, cce_0136, cce_4013, cce_RNA047, cce_5286, cce_4021, cce_1367, cce_0801, cce_4027, cce_4042, cce_4029, cce_RNA052, cce_4022, cce_0225, cce_4025, cce_4017, cce_1392, cce_4019, cce_0226, cce_4040, cce_4024, cce_4222, cce_4032, cce_1391, cce_3256, cce_0223, cce_4398, cce_4015, cce_4030, cce_0224, cce_3150, cce_4031, cce_1653, cce_4087, cce_3392, cce_2725, cce_4018, cce_4090, cce_3490, cce_3103, cce_4091, cce_0219, cce_4123, cce_4023, cce_4037, cce_0705, cce_3347, cce_4028, cce_4038, cce_0081, cce_4020, cce_0217, cce_4043, cce_0623, cce_3838, cce_0231, cce_4039, cce_3487, cce_3488